A KEGG ortholog group

Pathways:
  Cytokine-cytokine receptor interaction (map04060)
  Viral protein interaction with cytokine and cytokine receptor (map04061)
  JAK-STAT signaling pathway (map04630)

Functional classification:
  KEGG Orthology (KO) > Brite Hierarchies > Protein families: signaling and cellular processes > Cytokine receptors
  Cytokine receptors > Interleukin receptor families > IL10/28 receptor family

The ortholog described above: interleukin 20 receptor alpha
KEGG ortholog K05136
Symbol: IL20RA

Genes in model organisms:
  Homo sapiens (human): IL20RA
  Mus musculus (house mouse): Il20ra
  Rattus norvegicus (rat): Il20ra
  Danio rerio (zebrafish): il20ra

References:
  Kingo K et al. Association analysis of IL20RA and IL20RB genes in psoriasis. Genes Immun 9:445-51 (2008) doi:10.1038/gene.2008.36
